A lipid-related gene of Homo sapiens (LIPID MAPS Proteome Database).

EC Number: 2.4.1.-
Summary: This gene is one of seven beta-1,4-galactosyltransferase (beta4GalT) genes. They encode type II membrane-bound glycoproteins that appear to have exclusive specificity for the donor substrate UDP-galactose; all transfer galactose in a beta1,4 linkage to similar acceptor sugars: GlcNAc, Glc, and Xyl. Each beta4GalT has a distinct function in the biosynthesis of different glycoconjugates and saccharide structures. As type II membrane proteins, they have an N-terminal hydrophobic signal sequence that directs the protein to the Golgi apparatus and which then remains uncleaved to function as a transmembrane anchor. By sequence similarity, the beta4GalTs form four groups: beta4GalT1 and beta4GalT2, beta4GalT3 and beta4GalT4, beta4GalT5 and beta4GalT6, and beta4GalT7. This gene is unique among the beta4GalT genes because it encodes an enzyme that participates both in glycoconjugate and lactose biosynthesis. For the first activity, the enzyme adds galactose to N-acetylglucosamine residues that are either monosaccharides or the nonreducing ends of glycoprotein carbohydrate chains. The second activity is restricted to lactating mammary tissues where the enzyme forms a heterodimer with alpha-lactalbumin to catalyze UDP-galactose + D-glucose <=> UDP + lactose. The two enzymatic forms result from alternate transcription initiation sites and post-translational processing. Two transcripts, which differ only at the 5' end, with approximate lengths of 4.1 kb and 3.9 kb encode the same protein. The longer transcript encodes the type II membrane-bound, trans-Golgi resident protein involved in glycoconjugate biosynthesis. The shorter transcript encodes a protein which is cleaved to form the soluble lactose synthase. [provided by RefSeq, Jul 2008]
Catalytic Activity: UDP-alpha-D-galactose + D-glucose = UDP + lactose.
Catalytic Activity: UDP-alpha-D-galactose + N-acetyl-beta-D- glucosaminylglycopeptide = UDP + beta-D-galactosyl-(1->4)-N- acetyl-beta-D-glucosaminylglycopeptide.
Catalytic Activity: UDP-alpha-D-galactose + N-acetyl-D-glucosamine = UDP + N-acetyllactosamine.
Cofactor: Name=Mn(2+); Xref=ChEBI
Disease: Congenital disorder of glycosylation 2D (CDG2D) [MIM
Function: The cell surface form functions as a recognition molecule during a variety of cell to cell and cell to matrix interactions, as those occurring during development and egg fertilization, by binding to specific oligosaccharide ligands on opposing cells or in the extracellular matrix.
Function: The Golgi complex form catalyzes the production of lactose in the lactating mammary gland and could also be responsible for the synthesis of complex-type N-linked oligosaccharides in many glycoproteins as well as the carbohydrate moieties of glycolipids.
Pathway: Protein modification; protein glycosylation.
Ptm: The soluble form derives from the membrane forms by proteolytic processing.
Similarity: Belongs to the glycosyltransferase 7 family.
Subcellular Location: Isoform Long: Golgi apparatus, Golgi stack membrane; Single-pass type II membrane protein. Cell membrane; Single-pass type II membrane protein. Cell surface. Note=Found in trans cisternae of Golgi.
Subcellular Location: Isoform Short: Golgi apparatus, Golgi stack membrane; Single-pass type II membrane protein. Note=Found in trans cisternae of Golgi.
Subcellular Location: Processed beta-1,4-galactosyltransferase 1: Secreted. Note=Soluble form found in body fluids.
Subunit: Homodimer; and heterodimer with alpha-lactalbumin to form lactose synthase. {ECO
Tissue Specificity: Ubiquitously expressed, but at very low levels in fetal and adult brain.
KEGG pathways: Glycosaminoglycan biosynthesis - keratan sulfate; N-Glycan biosynthesis; Other types of O-glycan biosynthesis
Reactome pathways: Interaction With The Zona Pellucida
GO function: alpha-tubulin binding (IDA); beta-N-acetylglucosaminylglycopeptide beta-1,4-galactosyltransferase activity (IDA); beta-tubulin binding (IPI); galactosyltransferase activity (NAS); lactose synthase activity (IDA); manganese ion binding (IDA); N-acetyllactosamine synthase activity (IDA); protein homodimerization activity (IDA); UDP-galactosyltransferase activity (IDA)
GO process: acute inflammatory response (IEA); angiogenesis involved in wound healing (IEA); binding of sperm to zona pellucida (TAS); branching morphogenesis of an epithelial tube (IEA); carbohydrate metabolic process (TAS); cell adhesion (IEA); cellular protein metabolic process (TAS); development of secondary sexual characteristics (IEA); epithelial cell development (IEA); extracellular matrix organization (IEA); galactose metabolic process (IEA); glycosaminoglycan metabolic process (TAS); keratan sulfate biosynthetic process (TAS); keratan sulfate metabolic process (TAS); lactose biosynthetic process (IEA); leukocyte migration (IEA); mammary gland development (IEA); multicellular organism reproduction (TAS); negative regulation of cell proliferation (IEA); Notch signaling pathway (TAS); oligosaccharide biosynthetic process (IDA); penetration of zona pellucida (IEA); positive regulation of apoptotic process involved in mammary gland involution (IEA); positive regulation of epithelial cell proliferation involved in wound healing (IEA); post-translational protein modification (TAS); protein N-linked glycosylation (IDA); protein N-linked glycosylation via asparagine (TAS); regulation of acrosome reaction (IEA); regulation of cellular component movement (IEA); single fertilization (TAS); small molecule metabolic process (TAS)
GO component: basolateral plasma membrane (IDA); brush border membrane (IDA); desmosome (IDA); external side of plasma membrane (IDA); extracellular space (IDA); extracellular vesicular exosome (IDA); glycocalyx (IDA); Golgi apparatus (IDA); Golgi membrane (TAS); Golgi trans cisterna (IDA); integral component of membrane (IEA); membrane (IDA); plasma membrane (TAS)
Domains: Beta-1,4-galactosyltransferase; Galactosyltransferase, C-terminal; Galactosyltransferase, N-terminal; Nucleotide-diphospho-sugar transferases

Together, these records describe B4GALT1, UDP-Gal:betaGlcNAc beta 1,4- galactosyltransferase, polypeptide 1 (Homo sapiens).